EC 1.14.14.99: (S)-limonene 3-monooxygenase

Reaction catalysed:
- (4S)-limonene + reduced [NADPH--hemoprotein reductase] + O2 = (1S,6R)-isopiperitenol + oxidized [NADPH--hemoprotein reductase] + H2O + H(+)
Other names: (-)-limonene 3-hydroxylase; (-)-limonene 3-monooxygenase; CYP71D15
Comments:
- A cytochrome P450 (heme-thiolate) protein from peppermint (Mentha piperita).
- Formerly EC 1.14.13.47.
Class: Oxidoreductases (EC 1.-.-.-) > Acting on paired donors, with incorporation or reduction of molecular oxygen. The oxygen incorporated need not be derived from O2 (EC 1.14.-.-) > With reduced flavin or flavoprotein as one donor, and incorporation of one atom of oxygen (EC 1.14.14.-)
Rhea reactions: (4S)-limonene + reduced [NADPH--hemoprotein reductase] + O2 = (1S,6R)-isopiperitenol + oxidized [NADPH--hemoprotein reductase] + H2O + H(+) (RHEA:15129)
Cofactors recorded on its proteins: heme (4)

Swiss-Prot proteins (4 in 3 organisms):
- Mentha gracilis (Gingermint): CYP71D95 (Q6WKY9)
- Mentha piperita (Peppermint) (Mentha aquatica x Mentha spicata): CYP71D13 (Q9XHE7), CYP71D15 (Q9XHE6)
- Mentha spicata (Spearmint): CYP71D95 (Q6IV13)
